# Glycerophosphoglycerols

SwissLipids class SLM:000001190.
Abbreviation: GPG
Parent class: Glycerophospholipids
Formula: C6H12O8PR2
SMILES: OCC(O)COP([O-])(=O)OCC(CO[*])O[*]
ChEBI: CHEBI:24360
Subclasses: Monoacylglycero-3-phosphoglycerol; 1,2-diacylglycero-3-phospho-(1'-glycerol); acylglycerophosphoacylglycerol; Monoacylmonoalkylglycerophosphoglycerol; Monoalkylglycerophosphoglycerol
Lipid structures in the class: 2